Pathway figure: PA can be generated de novo,, by sequential enzyme-catalyzed acylations of glycerol-3-phosphate, or in response to cell signaling pathways ()
Paper: Phospholipase D - enzymology, functionality, and chemical modulation. Paige E. Selvy, et al. Chem Rev. ;111(10):6064-6119. PMC3233269, Figure 1
Possible Homo sapiens genes, matched automatically to the figure's text: ACY1, PTEN, PC, PLD1, LPA, LPP, MTOR

Caption: PA can be generated de novo,, by sequential enzyme-catalyzed acylations of glycerol-3-phosphate, or in response to cell signaling pathways (). Every glycerophospholipid generated in eukaryotic membranes transitions through PA, a pathway characterized by Eugene Kennedy and his colleagues more than half a century ago., Signal generated PA is formed by enzymes that modify existing lipids. These enzymes include lysophosphatidic acid acyltransferase (LPAAT) which acylates LPA, DAG kinase which phosphorylates DAG at the sn-3 position, and phospholipase D (PLD) which hydrolyzes the headgroup of a phospholipid, generally phosphatidylcholine (PC), triggering the release of choline.
